JAC1 (SGD:S000002986)
GO-CAM causal activity model. Organism: Saccharomyces cerevisiae S288C.

Annotated activities:
- JAC1 has ATPase activator activity; input SSQ1 [direct assay: PMID 12756240]
- JAC1 acts in intracellular iron ion homeostasis [mutant phenotype: PMID 11278728]
- JAC1 acts in iron-sulfur cluster assembly [mutant phenotype: PMID 11171977]
- JAC1 acts in [2Fe-2S] cluster assembly (occurs in mitochondrion; input YAH1) [mutant phenotype: PMID 11273703]
- JAC1 acts in [4Fe-4S] cluster assembly (input ACO1) [mutant phenotype: PMID 11278728]
- JAC1 acts in [4Fe-4S] cluster assembly (input YFH1) [mutant phenotype: PMID 11278728]
- JAC1 acts in aerobic respiration [mutant phenotype: PMID 9813017]
- JAC1 has protein-folding chaperone binding [mutant phenotype: PMID 11278728]
Other statements:
- JAC1 (located in mitochondrial matrix) [direct assay: PMID 11273703]
- JAC1 (located in mitochondrion) [high throughput direct assay: PMID 16823961]